Ortholog: serine racemase
KEGG ortholog K12235
Symbol: SRR
EC: 5.1.1.18

Reactions catalysed
L-Serine <=> D-Serine (R00589)

Pathways
Glycine, serine and threonine metabolism (map00260)
D-Amino acid metabolism (map00470)
Metabolic pathways (map01100)

Functional classification
Enzymes > 5. Isomerases > 5.1  Racemases and epimerases > 5.1.1  Acting on amino acids and derivatives > 5.1.1.18  serine racemase

Genes in model organisms
Homo sapiens (human): SRR
Mus musculus (house mouse): Srr
Caenorhabditis elegans (nematode): serr-1
Arabidopsis thaliana (thale cress): SR
Rattus norvegicus (rat): Srr
Schizosaccharomyces pombe (fission yeast): sry1
Oryza sativa japonica (Japanese rice): OsJ_15733

Cross-references
GO: 0030378

References
De Miranda J et al. Human serine racemase: moleular cloning, genomic organization and functional analysis. Gene 256:183-8 (2000) doi:10.1016/S0378-1119(00)00356-5
